# Alox12b, arachidonate 12-lipoxygenase, 12R type (Mus musculus)

Lipid-related gene in the LIPID MAPS Proteome Database (LMP001597). Gene ID 11686. UniProt O70582.

Synonyms: Aloxe2; e-LOX2
Map Location: 11 B3 11 42.38 cM
EC Number: 1.13.11.-
Catalytic Activity: Arachidonate + O(2) = (5Z,8Z,10E,14Z)-(12R)- 12-hydroperoxyicosa-5,8,10,14-tetraenoate. {ECO:0000269 PubMed:16129665}.
Cofactor: Name=Fe cation; Xref=ChEBI:CHEBI:24875; Evidence={ECO:0000255 PROSITE-ProRule:PRU00726}; Note=Binds 1 Fe cation per subunit. {ECO:0000255 PROSITE- ProRule:PRU00726};
Disruption Phenotype: Mice die within 3 to 5 hours after birth due to defective skin barrier function loosing around 30% of body weight within 3 hours. Dehydration through the skin is increased 8 folds. The outside-in barrier acquisition is also affected, the skin remaining permeable at E18.5 while it is impermeable in wild- type mice. The stratum corneum is more tightly packed while other layers are unaffected. Processing of filaggrin/FG is aberrant and the skin displays structural abnormalities. The cornified envelope is more fragile and the ceramide composition of the epidermis is altered. {ECO:0000269 PubMed:17403930, ECO:0000269 PubMed:21558561}.
Function: Non-heme iron-containing dioxygenase that catalyzes the stereo-specific peroxidation of free and esterified polyunsaturated fatty acids generating a spectrum of bioactive lipid mediators. Mainly converts arachidonic acid to (12R)- hydroperoxyeicosatetraenoic acid/(12R)-HPETE and minor stereoisomers. In the skin, acts upstream of ALOXE3 on the lineolate moiety of esterified omega-hydroxyacyl-sphingosine (EOS) ceramides to produce an epoxy-ketone derivative, a crucial step in the conjugation of omega-hydroxyceramide to membrane proteins. Therefore plays a crucial role in the synthesis of corneocytes lipid envelope and the establishment of the skin barrier to water loss. May also play a role in the regulation of the expression of airway mucins. {ECO:0000269 PubMed:16129665, ECO:0000269 PubMed:17403930, ECO:0000269 PubMed:17429434, ECO:0000269 PubMed:21558561}.
Pathway: Lipid metabolism; hydroperoxy eicosatetraenoic acid biosynthesis.
Pathway: Lipid metabolism; sphingolipid metabolism.
Similarity: Belongs to the lipoxygenase family. {ECO:0000305}.
Similarity: Contains 1 lipoxygenase domain. {ECO:0000255 PROSITE- ProRule:PRU00726}.
Similarity: Contains 1 PLAT domain. {ECO:0000255 PROSITE- ProRule:PRU00152}.
Subcellular Location: Cytoplasm {ECO:0000255 PROSITE- ProRule:PRU00726}.
Tissue Specificity: Expressed in skin epidermis and other stratified epithelia including tongue and forestomach. Low levels of expression are found in trachea, brain and lung. Not expressed in intestine, liver, kidney, adipose tissue, muscle or hematopoietic cells. {ECO:0000269 PubMed:9518531}.
KEGG pathways: Arachidonic acid metabolism; Metabolic pathways; Serotonergic synapse
Reactome pathways: Synthesis of 12-eicosatetraenoic acid derivatives
GO function: arachidonate 12-lipoxygenase activity (IDA); catalytic activity (IDA); iron ion binding (IEA); linoleate 9S-lipoxygenase activity (IDA)
GO process: arachidonic acid metabolic process (IDA); ceramide biosynthetic process (IMP); establishment of skin barrier (IMP); hepoxilin biosynthetic process (ISS); linoleic acid metabolic process (IDA); lipoxygenase pathway (ISS); oxidation-reduction process (ISS); positive regulation of gene expression (ISS); positive regulation of MAPK cascade (ISS); positive regulation of mucus secretion (ISS); protein lipidation (IMP); sphingolipid metabolic process (ISS)
GO component: cytoplasm (IEA)
Domains: Lipase/lipooxygenase, PLAT/LH2; Lipoxygenase; Lipoxygenase, C-terminal; Lipoxygenase, conserved site; Lipoxygenase, iron binding site; Lipoxygenase, mammalian; PLAT/LH2 domain